An enzyme

[Reaction]
* D-fructose + NADP+ = 5-dehydro-D-fructose + NADPH + H+

[Reactions in KEGG]
* D-Fructose + NADP+ <=> 5-Dehydro-D-fructose + NADPH + H+ (R00871)
* D-Fructose + NADP+ <=> 5-Dehydro-D-fructose + NADPH + H+ (R08651)

[Substrates]
* D-fructose; NADP+

[Products]
* 5-dehydro-D-fructose; NADPH; H+

Name of this enzyme: fructose 5-dehydrogenase (NADP+)
EC 1.1.1.124
Class: Oxidoreductases > Acting on the CH-OH group of donors > With NAD+ or NADP+ as acceptor
Systematic name: D-fructose:NADP+ 5-oxidoreductase
Also called: 5-ketofructose reductase (NADP+); 5-keto-D-fructose reductase (NADP+); fructose 5-(nicotinamide adenine dinucleotide phosphate) dehydrogenase; D-(-)fructose:(NADP+) 5-oxidoreductase; fructose 5-dehydrogenase (NADP+)

[History]
* EC 1.1.1.124 created 1972, modified 1976

[References]
* Ameyama et al. 5-keto-D-Fructose reductase of Gluconobacter industrius. Purification, crystallization and properties. Agric Biol Chem 45:863-869 (1981)
* Avigad G et al. 5-Keto-D-fructose. IV. A specific reduced nicotinamide adenine dinucleotide phosphate-linked reductase from Gluconobacter cerinus. J Biol Chem 241:373-8 (1966) PMID:4379259
